MNXR162400: Phosphatidyl-1D-myo-insoitol transport

Reaction: Phosphatidyl 1D myo inositol L major [side 1] = Phosphatidyl 1D myo inositol L major [side 2]
Mass and charge balanced. Transport between compartments.
Compounds:
- Phosphatidyl 1D myo inositol L major (MNXM1094067; biggM:ptd1ino_LM)

The same reaction in each source database:
- BiGG PTD1INOter (Phosphatidyl-1D-myo-insoitol transport): Phosphatidyl 1D myo inositol  L major  C4440H7924O1300P100 [endoplasmic reticulum] = Phosphatidyl 1D myo inositol  L major  C4440H7924O1300P100 [cytosol]
